MNXR94704: 1-acylglycerophosphoethanolamine O-acyltransferase (18:1(11Z)/18:4(5Z,9Z,12Z,15Z))

Reaction: Coniferonyl-coa + 1-Acyl-sn-glycero-3-phosphoethanolamine (18:1(11Z)) = Phosphatidylethanolamine (18:1(11Z)/18:4(5Z,9Z,12Z,15Z)) + CoA
Not balanced or not checked.

The same reaction in each source database:
- BiGG 1AGPEAT18111Z1845Z9Z12Z15Z (1-acylglycerophosphoethanolamine O-acyltransferase (18:1(11Z)/18:4(5Z,9Z,12Z,15Z))): Coenzyme A + Phosphatidylethanolamine (18:1(11Z)/18:4(5Z,9Z,12Z,15Z)) = 1-Acyl-sn-glycero-3-phosphoethanolamine (18:1(11Z)) + Coniferonyl-coa
- ModelSEED rxn35149 (1-acylglycerophosphoethanolamine O-acyltransferase (18:1(11Z)/18:4(5Z,9Z,12Z,15Z)); R_1AGPEAT18111Z1845Z9Z12Z15Z): 1-Acyl-sn-glycero-3-phosphoethanolamine (18:1(11Z)) + coniferonyl-coa = CoA + phosphatidylethanolamine (18:1(11Z)/18:4(5Z,9Z,12Z,15Z))
